crip1 (ZFIN:ZDB-GENE-041111-1)
GO-CAM causal activity model. Organism: Danio rerio.

Annotated activities:
- crip1 acts causally upstream of or within heart contraction [PMID 28138039]
- crip1 acts causally upstream of or within heart development [PMID 28138039]